Urea cycle

Organism: Homo sapiens
Source: Reactome R-HSA-70635; GO: urea cycle (GO:0000050)

The urea cycle yields urea, the major form in which excess nitrogen is excreted from the human body, and the amino acid arginine (Brusilow and Horwich 2001). It consists of four reactions: that of ornithine and carbamoyl phosphate to form citrulline, of citrulline and aspartate to form argininosuccinate, the cleavage of argininosuccinate to yield fumarate and arginine, and the cleavage of arginine to yield urea and re-form ornithine. The carbamoyl phosphate consumed in this cycle is synthesized in the mitochondria from bicarbonate and ammonia, and this synthesis in turn is dependent on the presence of N-acetylglutamate, which allosterically activates carbamoyl synthetase I enzyme. The synthesis of N-acetylglutamate is stimulated by high levels of arginine. Increased levels of free amino acids, indicated by elevated arginine levels, thus stimulate urea synthesis.
Two enzymes catalyze the hydrolysis of arginine to yield ornithine and urea. Cytosolic ARG1 is the canonical urea cycle enzyme. Mitochondrial ARG2 likewise catalyzes urea production from arginine and may have a substantial sparing effect in patients lacking ARG1 enzyme, so its reaction is annotated here although the role of ARG2 under normal physiological conditions remains unclear.

Part of: Amino acid and derivative metabolism

Steps, following the curated links (steps without a link are placed after those that make their inputs):

Step 1: TP53 binds OTC gene
Reaction: TP53 Tetramer + OTC gene -> TP53 tetramer:OTC gene
Compartment: nucleoplasm
TP53 binds to the OTC genomic region to repress transcription as assessed by ChIP and reporter gene assay (Li et al, 2019). TP53-mediated downregulation of urea cycle genes contributes to cellular proliferation by increasing the levels of polyamines like putrescine through an ammonia-dependent upregulation of ornithine decarboxylase (ODC) translation, the key enzyme in polyamine synthesis (Li et al, 2019; reviewed in Holbert et al, 2022).
Where:
  TP53 Tetramer = complex of 4 TP53
  TP53 tetramer:OTC gene = complex of TP53 Tetramer, OTC gene
Evidence (PubMed): 35477776, 30842655
Leads to: step 2

Step 2: OTC gene expression
Reaction: OTC gene [nucleoplasm] -> OTC precursor [cytosol]
Inhibitors (-): TP53 tetramer:OTC gene [nucleoplasm] (active unit: TP53 Tetramer)
OTC gene expression is repressed by the binding of TP53 tetramer to a binding site in its promoter (Li et al, 2019). Through transcriptional downregulation of urea cycle enzymes OTC, CPS1 and ARG1, TP53 increases cellular ammonia levels, ultimately leading to increased proliferation through elevated polyamine synthesis (Li et al, 2019; reviewed in Holbert et al, 2022). Elevated ammonia promotes increased translation of ornithine decarboxylase (ODC), the first and rate limiting enzyme in polyamine biosynthesis (Li et al, 2019; Dufe et al, 2007; Kanerva et al, 2008; reviewed in Holbert et al, 2022).
Evidence (PubMed): 17407445, 35477776, 30842655, 17900240

Step 3: OTC precursor is targeted to the mitochondrial matrix and processed
Reaction: OTC precursor [cytosol] -> OTC trimer [mitochondrial matrix]
The gene encoding the mitochondrial enzyme ornithine transcarbamylase (OTC) is nuclear. OTC protein is synthesized as a precursor on free ribosomes in the cytosol and targeted to the mitochondrial matrix by the 32 amino acid leader sequence at its N-terminus (Horwich et al, 1984). Mitochondrial targeting involves the energy-dependent translocation through the mitochondrial membranes and is associated with cleavage of the N-terminal leader sequence from the mature form (reviewed in Wiedemann and Pfanner, 2017). In the mitochondrial matrix, OTC functions as a trimer (Shi et al, 2000; Shi et al, 1998).
Where:
  OTC trimer = complex of 3 OTC
Evidence (PubMed): 28301740, 10813810, 6372096, 9852088
Leads to: step 8

Step 4: SIRT5 desuccinylates CPS1
Reaction: N6-succinyl K1291 CPS1 + NAD + H2O -> CPS1 + 2''-O-succinyl-ADP-D-ribose(3-) + NAM
Compartment: mitochondrial matrix
Catalysed by: SIRT5, protein-succinyllysine desuccinylase activity
Based on studies in mouse, SIRT5 removes succinylation from lysine residues on CPS1, alleviating the inhibition of enzymatic activity (Du et al, 2011). Consistent with this, Sirt5 knockout mice show higher levels of CPS1 lysine succinylation and decreased enzymatic activity relative to wild type. Multiple succinylation sites have been identified in mouse (Du et al, 2009; Weinert et al, 2013), however succinylation levels at K1291 appear to be most significantly regulated by Sirt5 (Du et al, 2011).
Where:
  N6-succinyl K1291 CPS1: with N6-lipoyl-L-lysine at 1291
  NAM = nicotinamide
Evidence (PubMed): 23954790, 22076378
Leads to: step 7

Step 5: glutamate + acetyl CoA => N-acetyl glutamate + CoA
Reaction: Ac-CoA + L-Glu -> NAcGlu + CoA
Compartment: mitochondrial matrix
Catalysed by: NAGS(19-534) dimer, L-glutamate N-acetyltransferase activity, acting on acetyl-CoA as donor (EC 2.3.1.1)
Activated by: L-Arg
Mitochondrial N acetylglutamate synthetase (NAGS) catalyzes the reaction of glutamate and acetyl-CoA to form N-acetylglutamate and CoA. NAGS is activated by arginine and the N-acetylglutamate produced in the reaction in turn is required to activate carbamoyl synthetase I. Consistent with this regulatory role in urea synthesis, NAGS mutations in humans are associated with hyperammonemia (Caldovic et al. 2002; Morizono et al. 2004).
Where:
  Ac-CoA = acetyl-CoA(4-)
  L-Glu = L-glutamate(1-)
  NAcGlu = N-acetyl-L-glutamic acid
  CoA = coenzyme A(4-)
  NAGS(19-534) dimer = complex of 2 NAGS(19-534)
  L-Arg = L-argininium(1+)
Evidence (PubMed): 12459178, 15050968
Leads to: step 7

Step 6: SIRT5 deglutarylates CPS1
Reaction: 8 NAD + 8 H2O + N6-glutaryl lysine CPS1 -> CPS1 + 8 2''-O-glutaryl-ADP-D-ribose(3-) + 8 NAM
Compartment: mitochondrial matrix
Catalysed by: SIRT5, protein-glutaryllysine deglutarylase activity
CPS1 is glutarylated at multiple lysine residues in mouse and Hela cells (Tan et al, 2014). Deglutarylation of at least 8 of these sites (K55, K219, K412, K889, K892, K915, K1360 and K1486) is mediated by SIRT5. Knockdown of SIRT5 leads to hyperglutarylation of CPS1 and reduced CPS1 enzymatic activity, consistent with a role for SIRT5 in activating the enzyme. Prolonged culturing of SIRT5 knockdown cells results in an accumulation of ammonia in the media and eventual toxicity (Tan et al, 2014).
Where:
  N6-glutaryl lysine CPS1: with N6-lipoyl-L-lysine at 1360, N6-lipoyl-L-lysine at 1486, N6-lipoyl-L-lysine at 219, N6-lipoyl-L-lysine at 412, N6-lipoyl-L-lysine at 55, N6-lipoyl-L-lysine at 889, N6-lipoyl-L-lysine at 892, N6-lipoyl-L-lysine at 915
Evidence (PubMed): 24703693
Leads to: step 7

Step 7: 2 ATP + NH4+ + HCO3- => 2 ADP + orthophosphate + carbamoyl phosphate
Reaction: HCO3- + NH4+ + 2 ATP -> Pi + CAP + 2 ADP
Compartment: mitochondrial matrix
Catalysed by: CPS1, carbamoyl-phosphate synthase (ammonia) activity (EC 6.3.4.16)
Activated by: NAcGlu
Carbamoyl-phosphate synthetase 1 (CPS1) is a mitochondrial enzyme encoded by the CPS1 gene in humans. It catalyzes the first and rate-limiting step of the urea cycle, converting ammonia and bicarbonate into carbamoyl phosphate. This reaction is crucial for detoxifying excess nitrogen by converting ammonia into urea, which is then excreted by the kidneys (Pierson and Brien, 1980; Rubio and Grisolia, 1981; Pekkala et al, 2009; Diez-Fernandez et al, 2013; reviewed in Martinez et al, 2010; Nitzahn and Lipshutz, 2020). CPS1 is predominantly expressed in the liver and plays a vital role in nitrogen metabolism. It is also present in the enterocytes of the small intestine, where it contributes to pyrimidine biosynthesis and the production of circulating citrulline and arginine (Ryall et al, 1985). CPS1 activity is regulated by various factors, including the availability of its allosteric activator, N-acetyl-L-glutamate (NAG), and hormonal signals such as glucagon and glucocorticoids (Rubio et al, 1983; Pekkala et al, 2009; de Cima et al, 2015).
Deficiencies in CPS1 can lead to carbamoyl phosphate synthetase I deficiency (CPS1D), a rare autosomal recessive disorder characterized by hyperammonemia (Freeman et al, 1970; reviewed in Martinez et al, 2010; Zhang et al, 2023). This condition results from mutations in the CPS1 gene, leading to a dysfunctional enzyme that cannot effectively process ammonia. Symptoms of CPS1D include poor feeding, vomiting, lethargy, and, if untreated, can progress to seizures, coma, and death (reviewed in Martinez et al, 2010; Zhang et al, 2023).
Where:
  HCO3- = hydrogencarbonate
  CAP = carbamoyl phosphate(2-)
Evidence (PubMed): 20800523, 26592762, 33317798, 6249820, 7028477, 19754428, 23649895, 36356370, 2865132, 6223815, 5471650
Follows, from another pathway: conversion of 3-ureidopropionate to beta-alanine (in Pyrimidine catabolism)
Leads to: step 8

Step 8: carbamoyl phosphate + ornithine => citrulline + orthophosphate
Reaction: L-Orn + CAP -> Pi + L-Cit
Compartment: mitochondrial matrix
Catalysed by: OTC trimer, ornithine carbamoyltransferase activity (EC 2.1.3.3)
Mitochondrial ornithine transcarbamoylase (OTC) catalyzes the reaction of ornithine and carbamoyl phosphate to form citrulline (Horwich et al. 1984). The enzyme is a homotrimer (Shi et al. 2001).
Where:
  L-Orn = L-ornithinium(1+)
  L-Cit = L-citrulline zwitterion
Evidence (PubMed): 6372096, 11237854
Follows, from another pathway: L-glutamate + L-glutamate 5-semialdehyde => 2-oxoglutarate + L-ornithine (in Glutamate and glutamine metabolism)
Leads to: step 9

Step 9: L-citrulline(in) + L-ornithine(out) + H(+)(in) = L-citrulline(out) + L-ornithine(in) + H(+)(out)
Reaction: L-Orn [cytosol] + L-Cit [mitochondrial matrix] + H+ [mitochondrial matrix] -> L-Orn [mitochondrial matrix] + L-Citrulline [cytosol] + H+ [cytosol]
Catalysed by: Mitochondrial ornithine transporters [mitochondrial inner membrane], L-ornithine transmembrane transporter activity
The mitochondrial ornithine transporters SLC25A15 and SLC25A2 mediate the exchange of cytosolic ornithine for citrulline from the mitochondrial matrix. SLC25A15 was the first protein shown to have this function, identified because mutations in the protein are associated with elevated levels of ammonia, ornithine, and citrulline in affected individuals (Camacho et al. 1999). The second transporter, SLC25A2, identified later, is also expressed in normal cells and their apparently partly redundant function may explain the relatively mild symptoms associated with SLC25A15 deficiency compared to other defects of the urea cycle (Fiermonte et al. 2003).
Where:
  L-Citrulline = L-citrulline zwitterion
  Mitochondrial ornithine transporters = any of SLC25A15, SLC25A2
Evidence (PubMed): 12807890, 12948741, 10369256
Leads to: step 8, step 10
Leads on, in another pathway, to: 2-oxoglutarate + L-ornithine => L-glutamate + L-glutamate 5-semialdehyde (in Glutamate and glutamine metabolism)

Step 10: ASS1 tetramer:NMRAL1 dimer:NADPH transforms L-Asp and L-Cit to ARSUA
Reaction: L-Asp + L-Citrulline + ATP -> AMP + ARSUA + PPi
Compartment: cytosol
Catalysed by: ASS1 tetramer:NMRAL1 dimer:NADPH, argininosuccinate synthase activity (EC 6.3.4.5)
Cytosolic argininosuccinate synthase (ASS1 tetramer) catalyzes the reaction of aspartate (L-Asp), citrulline (L-Cit), and ATP to form argininosuccinate (ARSUA), AMP, and pyrophosphate (PPi). The function of the human enzyme in vivo is inferred from the hypercitrullinemia observed in patients with defective forms of the enzyme (e.g., Engel et al. 2009). The enzyme is active as a homotetramer (O'Brien 1980; Karlberg et al. 2008) and binds NmrA-like family domain-containing protein 1 (NMRAL1). NMRAL1 is a redox sensor protein that can undergo restructuring and subcellular redistribution in response to changes in intracellular NADPH/NADP+ levels. Under normal NADPH levels, it can form an asymmetrical dimer with one subunit occupied by one NADPH molecule, hiding the binding site for ASS1 thus impairing its activity and reducing the production of nitric oxide (Zheng et al. 2007, Zhao et al. 2008).
Where:
  L-Asp = L-aspartate(1-)
  ARSUA = (N(omega)-L-arginino)succinate(1-)
  ASS1 tetramer:NMRAL1 dimer:NADPH = complex of NMRAL1 dimer:NADPH, ASS1 tetramer
  NMRAL1 dimer:NADPH = complex of NADPH, 2 NMRAL1
  ASS1 tetramer = complex of 4 ASS1
Evidence (PubMed): 17496144, 18263583, 19006241, 18323623, 518841
Follows, from another pathway: L-glutamate + oxaloacetate => 2-oxoglutarate + L-aspartate (in Aspartate and asparagine metabolism)
Leads to: step 11
Leads on, in another pathway, to: PPA1 hydrolyzes pyrophosphate to orthophosphate (in Pyrophosphate hydrolysis)

Step 11: argininosuccinate <=> fumarate + arginine
Reaction: ARSUA -> L-Arg + FUMA
Compartment: cytosol
Catalysed by: ASL tetramer, argininosuccinate lyase activity (EC 4.3.2.1)
Cytosolic argininosuccinate lyase (ASL) catalyzes the reversible reaction of argininosuccinate to form fumarate and arginine. The enzyme is a homotetramer (Turner et al. 1997). The function of the human enzyme in vivo is inferred from the defective argininosuccinate lyase enzyme activity observed in patients with mutant forms of the ASL gene (e.g., Walker et al. 1990).
Where:
  FUMA = fumarate(2-)
  ASL tetramer = complex of 4 ASL
Evidence (PubMed): 9256435, 2263616
Leads to: step 12

Step 12: arginine + H2O => ornithine + urea [ARG1]
Reaction: L-Arg + H2O -> L-Orn + Urea
Compartment: cytosol
Catalysed by: ARG1 trimer, arginase activity (EC 3.5.3.1)
Cytosolic Arginase 1 (ARG1) trimer catalyzes the hydrolysis of arginine to yield ornithine and urea (DiCostanzo et al. 2005). Patients expressing mutated forms of the enzyme with diminished in vitro arginase activity can accumulate arginine to pathogenic levels in the blood (e.g., Uchino et al. 1995).
Where:
  ARG1 trimer = complex of 6 Mn2+, 3 ARG1
Evidence (PubMed): 16141327, 7649538
Leads to: step 9

Step 13: arginine + H2O => ornithine + urea [ARG2]
Reaction: H2O + L-Arg -> Urea + L-Orn
Compartment: mitochondrial matrix
Catalysed by: ARG2 trimer, arginase activity (EC 3.5.3.1)
Arginase 2 (ARG2) trimer catalyzes the hydrolysis of arginine to form urea and ornithine (Cama et al. 2003). ARG2 is localized to the mitochondrion (Gotoh et al 1996). The enzyme is expressed in many tissues in addition to liver and while its function appears to mitigate the effects of ARG1 deficiency on urea synthesis, its normal physiological roles have not been fully defined (Iyer et al. 1998).
Where:
  ARG2 trimer = complex of 3 ARG2, 6 Mn2+
Evidence (PubMed): 8898077, 9686347, 12859189

Step 14: TP53 binds CPS1 gene
Reaction: CPS1 gene + TP53 Tetramer -> TP53 tetramer:CPS1 gene
Compartment: nucleoplasm
TP53 binds to the CPS1 genomic region to repress transcription as assessed by ChIP and reporter gene assay (Li et al, 2019). TP53-mediated downregulation of urea cycle genes contributes to cellular proliferation by increasing the levels of polyamines like putrescine through an ammonia-dependent upregulation of ornithine decarboxylase (ODC) translation, the key enzyme in polyamine synthesis (Li et al, 2019; reviewed in Holbert et al, 2022).
Where:
  TP53 tetramer:CPS1 gene = complex of CPS1 gene, TP53 Tetramer
Evidence (PubMed): 35477776, 30842655
Leads to: step 15

Step 15: CPS1 gene expression
Reaction: CPS1 gene [nucleoplasm] -> CPS1 [mitochondrial matrix]
Inhibitors (-): TP53 tetramer:CPS1 gene [nucleoplasm] (active unit: TP53 Tetramer)
CPS1 gene expression is repressed by the binding of TP53 tetramer to a binding site in its promoter (Li et al, 2019). Through transcriptional downregulation of urea cycle enzymes OTC, CPS1 and ARG1, TP53 increases cellular ammonia levels, ultimately leading to increased proliferation through elevated polyamine synthesis (Li et al, 2019; reviewed in Holbert et al, 2022). Elevated ammonia promotes increased translation of ornithine decarboxylase (ODC), the first and rate limiting enzyme in polyamine biosynthesis (Li et al, 2019; Dufe et al, 2007; Kanerva et al, 2008; reviewed in Holbert et al, 2022).
Evidence (PubMed): 17407445, 35477776, 30842655, 17900240

Step 16: TP53 binds ARG1 gene
Reaction: ARG1 gene + TP53 Tetramer -> TP53 tetramer:ARG1 gene
Compartment: nucleoplasm
TP53 binds to the ARG1 genomic region to repress transcription as assessed by ChIP and reporter gene assay (Li et al, 2019). TP53-mediated downregulation of urea cycle genes contributes to cellular proliferation by increasing the levels of polyamines like putrescine through an ammonia-dependent upregulation of ornithine decarboxylase (ODC) translation, the key enzyme in polyamine synthesis (Li et al, 2019; reviewed in Holbert et al, 2022).
Where:
  TP53 tetramer:ARG1 gene = complex of ARG1 gene, TP53 Tetramer
Evidence (PubMed): 35477776, 30842655
Leads to: step 17

Step 17: ARG1 gene expression
Reaction: ARG1 gene [nucleoplasm] -> ARG1 trimer [cytosol]
Inhibitors (-): TP53 tetramer:ARG1 gene [nucleoplasm] (active unit: TP53 Tetramer)
ARG1 gene expression is repressed by the binding of TP53 tetramer to a binding site in its promoter (Li et al, 2019). Through transcriptional downregulation of urea cycle enzymes OTC, CPS1 and ARG1, TP53 increases cellular ammonia levels, ultimately leading to increased proliferation through elevated polyamine synthesis (Li et al, 2019; reviewed in Holbert et al, 2022). Elevated ammonia promotes increased translation of ornithine decarboxylase (ODC), the first and rate limiting enzyme in polyamine biosynthesis (Li et al, 2019; Dufe et al, 2007; Kanerva et al, 2008; reviewed in Holbert et al, 2022).
Evidence (PubMed): 17407445, 35477776, 30842655, 17900240

Genes (12): ARG1, ARG2, ASL, ASS1, CPS1, NAGS, NMRAL1, OTC, SIRT5, SLC25A15, SLC25A2, TP53